Transcriptional regulator of the dauBAR operon, DauR (dauR, PA3864)

Organism: Pseudomonas aeruginosa PAO1
Location: Unknown